FABP6, fatty acid binding protein 6, ileal (Macaca mulatta)

Lipid-related gene in the LIPID MAPS Proteome Database (LMP014083). Gene ID 695439. UniProt F6UZ52.

Alternate names: fatty acid binding protein 6, ileal; fatty acid binding protein 6, ileal (gastrotropin);
Map Location: chromosome:6
KEGG pathways: PPAR signaling pathway
GO function: lipid binding (IEA); transporter activity (IEA)
Domains: Calycin; Calycin-like; Cytosolic fatty-acid binding